Organism: Corynebacterium efficiens (strain DSM 44549 / YS-314 / AJ 12310 / JCM 11189 / NBRC 100395)

Sub-pathway: L-homoserine from L-aspartate
Step 1 of 3: Aspartokinase, gene lysC (CE0220), UniProt Q8RQN1, EC 2.7.2.4
  L-aspartate + ATP = 4-phospho-L-aspartate + ADP [RHEA:23776]
  Function: Catalyzes the phosphorylation of the beta-carboxyl group of aspartic acid with ATP to yield 4-phospho-L-aspartate, which is involved in the branched biosynthetic pathway leading to the biosynthesis of amino acids lysine, threonine, isoleucine and methionine.

Sub-pathway: L-methionine from L-homocysteine (MetE route)
Step 1 of 1: 5-methyltetrahydropteroyltriglutamate--homocysteine methyltransferase, gene metE (CE1209), UniProt Q8FQB2, EC 2.1.1.14
  5-methyltetrahydropteroyltri-L-glutamate + L-homocysteine = tetrahydropteroyltri-L-glutamate + L-methionine [RHEA:21196]
  Cofactors: Zn(2+)
  Function: Catalyzes the transfer of a methyl group from 5-methyltetrahydrofolate to homocysteine resulting in methionine formation.
  Evidence for the pathway: by sequence model

Sub-pathway: O-acetyl-L-homoserine from L-homoserine
Step 1 of 1: Homoserine O-acetyltransferase, gene metXA (CE0678), UniProt Q8FRT0, EC 2.3.1.31
  L-homoserine + acetyl-CoA = O-acetyl-L-homoserine + CoA [RHEA:13701]
  Location: Cytoplasm
  Function: Transfers an acetyl group from acetyl-CoA to L-homoserine, forming acetyl-L-homoserine.
  Evidence for the pathway: by sequence model

Pathway: L-methionine biosynthesis via de novo pathway (amino-acid biosynthesis) in Corynebacterium efficiens (strain DSM 44549 / YS-314 / AJ 12310 / JCM 11189 / NBRC 100395).
